TACO1 (Homo sapiens): relations recorded in Comparative Toxicogenomics Database
Pathway Commons computed the links between genes from records about chemicals. Many just mean that two genes share a chemical or a treatment in the cited papers.

TACO1 has its expression controlled by INS [PMID 28628672].
TACO1 has its state changed by OGA.
TACO1 is affected by (+)-catechin [PMID 24763279]; (-)-epigallocatechin 3-gallate [PMID 22079256]; 3',5'-cyclic UMP; 3-isobutyl-1-methyl-7H-xanthine [PMID 28628672]; Aflatoxin B2 alpha [PMID 30157460]; Arsenic [PMID 25304211]; Lactic Acid [PMID 30851411]; N(alpha)-methyl-L-tryptophan [PMID 31054353]; benzo[a]pyrene [PMID 22228805, 22316170, 26001963, 30157460, 32234424]; bisphenol A [PMID 37567409]; bisphenol F [PMID 28628672]; copper(II) sulfate [PMID 19549813]; cyclosporin A [PMID 20106945, 25562108]; dexamethasone [PMID 28628672]; enzyme inhibitor [PMID 23301498]; indometacin [PMID 28628672]; ivermectin [PMID 32959892]; lipopolysaccharide [PMID 31059760]; paracetamol [PMID 21420995, 31059760]; potassium chromate [PMID 22079256]; ribonucleotide; valproic acid [PMID 25979313, 29501571].